hanpo-GEM: Cysteine and methionine metabolism
Organism: Ogataea polymorpha
45 reactions and 35 genes.

1. 2,3-diketo-5-methylthio-1-phosphopentane degradation reaction (r_0013), EC 1.13.11.54, 3.1.3.77
   5-(methylsulfanyl)-2,3-dioxopentyl phosphate + 3 H2O => 4-methylthio-2-oxobutanoate + formate + 6 H+ + phosphate  (cytoplasm)
   Genes: Hanpo2_77236 and Hanpo2_16006
   Evidence: PMID 14506228

2. 2-oxo-4-methyl-3-carboxypentanoate decarboxylation (r_0029), EC 2.6.1.42
   (2S)-2-isopropyl-3-oxosuccinate + H+ => 4-methyl-2-oxopentanoate + CO2  (cytoplasm)
   Genes: Hanpo2_15169

3. leucine transaminase (r_0699), EC 2.6.1.42
   2-oxoglutarate + L-leucine <=> 4-methyl-2-oxopentanoate + L-glutamate  (cytoplasm)
   Genes: Hanpo2_15169
   Evidence: PMID 9748245

4. 2-aminoadipate transaminase (r_0018), EC 2.6.1.39, 2.6.1.57, 2.6.1.7
   2-oxoadipic acid + L-glutamate <=> 2-oxoglutarate + L-2-aminoadipate  (cytoplasm)
   Genes: Hanpo2_100208 or Hanpo2_15646 or Hanpo2_17449 or Hanpo2_81781 or Hanpo2_98096
   Evidence: PMID 10714900, 19342587

5. aspartate transaminase (r_0216), EC 2.6.1.1
   2-oxoglutarate + L-aspartate <=> L-glutamate + oxaloacetate  (cytoplasm)
   Genes: Hanpo2_15884 or Hanpo2_96725
   Evidence: PMID 1859361

6. gamma-glutamylcysteine synthetase (r_0460), EC 6.3.2.2
   ATP + L-cysteine + L-glutamate => ADP + H+ + L-gamma-glutamyl-L-cysteine + phosphate  (cytoplasm)
   Genes: Hanpo2_78012

7. glutathione synthetase (r_0485), EC 6.3.2.3
   ATP + L-gamma-glutamyl-L-cysteine + L-glycine => ADP + glutathione + H+ + phosphate  (cytoplasm)
   Genes: Hanpo2_16697

8. isoleucine transaminase (r_0663), EC 2.6.1.42
   2-oxoglutarate + L-isoleucine <=> (S)-3-methyl-2-oxopentanoate + L-glutamate  (cytoplasm)
   Genes: Hanpo2_15169
   Evidence: PMID 8798704

9. phenylalanine transaminase (r_0851), EC 2.6.1.39, 2.6.1.57
   2-oxoglutarate + L-phenylalanine <=> keto-phenylpyruvate + L-glutamate  (cytoplasm)
   Genes: Hanpo2_17449 or Hanpo2_98096 or OLD_rhto_RHTO_01136
   Evidence: PMID 9491082, 9491083

10. tyrosine transaminase (r_1063), EC 2.6.1.39, 2.6.1.57
   3-(4-hydroxyphenyl)pyruvate + L-glutamate <=> 2-oxoglutarate + L-tyrosine  (cytoplasm)
   Genes: Hanpo2_17449 or Hanpo2_98096 or OLD_rhto_RHTO_01136
   Evidence: PMID 9491082, 9491083

11. L-erythro-4-hydroxyglutamate:2-oxoglutarate aminotransferase (r_0681), EC 2.6.1.1
   2-oxoglutarate + erythro-4-hydroxy-L-glutamic acid => 4-hydroxy-2-oxoglutarate + L-glutamate  (cytoplasm)
   Genes: Hanpo2_15884 or Hanpo2_96725

12. valine transaminase (r_1087), EC 2.6.1.42
   2-oxoglutarate + L-valine <=> 3-methyl-2-oxobutanoate + L-glutamate  (cytoplasm)
   Genes: Hanpo2_15169
   Evidence: PMID 9748245

13. tryptophan transaminase (r_1056), EC 2.6.1.39, 2.6.1.57
   2-oxoglutarate + L-tryptophan => indole-3-pyruvate + L-glutamate  (cytoplasm)
   Genes: Hanpo2_17449 or Hanpo2_98096 or OLD_rhto_RHTO_01136
   Evidence: PMID 9491082, 9491083

14. malate dehydrogenase, cytoplasmic (r_0714), EC 1.1.1.37
   (S)-malate + NAD <=> H+ + NADH + oxaloacetate  (cytoplasm)
   Genes: Hanpo2_16957 or Hanpo2_83598
   Evidence: PMID 11914276

15. 2-oxo-4-methyl-3-carboxypentanoate decarboxylation (r_0030), EC 2.6.1.42
   (2S)-2-isopropyl-3-oxosuccinate + H+ => 4-methyl-2-oxopentanoate + CO2  (mitochondrion)
   Genes: Hanpo2_15169

16. leucine transaminase (r_0700), EC 2.6.1.42
   2-oxoglutarate + L-leucine <=> 4-methyl-2-oxopentanoate + L-glutamate  (mitochondrion)
   Genes: Hanpo2_15169
   Evidence: PMID 8798704

17. aspartate transaminase (r_0217), EC 2.6.1.1
   L-glutamate + oxaloacetate => 2-oxoglutarate + L-aspartate  (mitochondrion)
   Genes: Hanpo2_15884 or Hanpo2_96725
   Evidence: PMID 1482685

18. isoleucine transaminase (r_0664), EC 2.6.1.42
   2-oxoglutarate + L-isoleucine <=> (S)-3-methyl-2-oxopentanoate + L-glutamate  (mitochondrion)
   Genes: Hanpo2_15169
   Evidence: PMID 8798704

19. valine transaminase, mitochondiral (r_1088), EC 2.6.1.42
   2-oxoglutarate + L-valine <=> 3-methyl-2-oxobutanoate + L-glutamate  (mitochondrion)
   Genes: Hanpo2_15169
   Evidence: PMID 9748245

20. L-erythro-4-hydroxyglutamate:2-oxoglutarate aminotransferase (r_0682), EC 2.6.1.1
   2-oxoglutarate + erythro-4-hydroxy-L-glutamic acid => 4-hydroxy-2-oxoglutarate + L-glutamate  (mitochondrion)
   Genes: Hanpo2_15884 or Hanpo2_96725

21. adenosylhomocysteinase (r_0144), EC 3.3.1.1
   H2O + S-adenosyl-L-homocysteine => adenosine + L-homocysteine  (cytoplasm)
   Genes: Hanpo2_15178
   Evidence: PMID 15556636

22. 5-methyltetrahydropteroyltriglutamate-homocysteine S-methyltransferase (r_0085), EC 2.1.1.14
   5-methyltetrahydropteroyltri-L-glutamic acid + L-homocysteine => L-methionine + tetrahydropteroyltri-L-glutamic acid  (cytoplasm)
   Genes: Hanpo2_17032
   Evidence: PMID 3542720

23. methionine adenosyltransferase (r_0726), EC 2.5.1.6
   ATP + H2O + L-methionine => diphosphate + phosphate + S-adenosyl-L-methionine  (cytoplasm)
   Genes: Hanpo2_9131
   Evidence: PMID 194884

24. adenosylmethionine decarboxylase (r_0145), EC 4.1.1.50
   H+ + S-adenosyl-L-methionine => CO2 + S-adenosylmethioninamine  (cytoplasm)
   Genes: Hanpo2_17098
   Evidence: PMID 3087344

25. spermidine synthase (r_1001), EC 2.5.1.16
   putrescine + S-adenosylmethioninamine => 5'-S-methyl-5'-thioadenosine + H+ + spermidine  (cytoplasm)
   Genes: Hanpo2_102122 or Hanpo2_9342

26. 5'-methylthioadenosine phosphorylase (r_0075), EC 2.4.2.28
   5'-S-methyl-5'-thioadenosine + phosphate => adenine + S-methyl-5-thio-alpha-D-ribose 1-phosphate  (cytoplasm)
   Genes: Hanpo2_15059
   Evidence: PMID 14506228

27. spermine synthase (r_1002), EC 2.5.1.22
   S-adenosylmethioninamine + spermidine => 5'-S-methyl-5'-thioadenosine + H+ + spermine  (cytoplasm)
   Genes: Hanpo2_102122 or Hanpo2_9342

28. cystathionine beta-synthase (r_0309), EC 4.2.1.22
   L-homocysteine + L-serine => H2O + L-cystathionine  (cytoplasm)
   Genes: Hanpo2_103496 or Hanpo2_23954
   Evidence: PMID 10766767

29. cystathionine b-lyase (r_0308), EC 4.4.1.8
   H2O + L-cystathionine => ammonium + L-homocysteine + pyruvate  (cytoplasm)
   Genes: Hanpo2_47169
   Evidence: PMID 10922376

30. methionine synthase (r_0727), EC 2.1.1.14
   5-methyltetrahydrofolate + L-homocysteine => H+ + L-methionine + THF  (cytoplasm)
   Genes: Hanpo2_17032
   Evidence: PMID 16083849

31. cystathionine g-lyase (r_0310), EC 4.4.1.1
   H2O + L-cystathionine => 2-oxobutanoate + ammonium + L-cysteine  (cytoplasm)
   Genes: Hanpo2_47169 or OLD_rhto_RHTO_01498
   Evidence: PMID 1577698

32. cystathionine gamma-synthase (r_0311), EC 2.5.1.48
   L-cysteine + O-acetyl-L-homoserine => acetate + H+ + L-cystathionine  (cytoplasm)
   Genes: Hanpo2_15783
   Evidence: PMID 10821189

33. O-succinylhomoserine lyase (L-cysteine) (r_0815), EC 4.4.1.1
   L-cysteine + O-succinyl-L-homoserine <=> H+ + L-cystathionine + succinate  (cytoplasm)
   Genes: Hanpo2_15783 or Hanpo2_47169 or OLD_rhto_RHTO_01498
   Evidence: PMID 8511969

34. aspartate kinase (r_0215), EC 2.7.2.4
   ATP + L-aspartate => 4-phospho-L-aspartate + ADP  (cytoplasm)
   Genes: Hanpo2_76258
   Evidence: PMID 9315655

35. aspartate-semialdehyde dehydrogenase (r_0219), EC 1.2.1.11
   4-phospho-L-aspartate + H+ + NADPH => L-aspartate 4-semialdehyde + NADP(+) + phosphate  (cytoplasm)
   Genes: Hanpo2_17263
   Evidence: PMID 2570346

36. homoserine dehydrogenase (NADH) (r_0546), EC 1.1.1.3
   H+ + L-aspartate 4-semialdehyde + NADH => L-homoserine + NAD  (cytoplasm)
   Genes: Hanpo2_15378
   Evidence: PMID 8500624, 11341914

37. homoserine O-trans-acetylase (r_0549), EC 2.3.1.31
   acetyl-CoA + L-homoserine => CoA + O-acetyl-L-homoserine  (cytoplasm)
   Genes: Hanpo2_15255 or Hanpo2_22750
   Evidence: PMID 16232856

38. homoserine dehydrogenase (NADP) (r_0547), EC 1.1.1.3
   H+ + L-aspartate 4-semialdehyde + NADPH => L-homoserine + NADP(+)  (cytoplasm)
   Genes: Hanpo2_15378
   Evidence: PMID 8500624

39. malate dehydrogenase (r_0713), EC 1.1.1.37
   (S)-malate + NAD <=> H+ + NADH + oxaloacetate  (mitochondrion)
   Genes: Hanpo2_16957 or Hanpo2_83598
   Evidence: PMID 9175438

40. malate dehydrogenase, peroxisomal (r_0715), EC 1.1.1.37
   (S)-malate + NAD <=> H+ + NADH + oxaloacetate  (peroxisome)
   Genes: Hanpo2_16957 or Hanpo2_83598
   Evidence: PMID 9175438

41. aspartate transaminase (r_0218), EC 2.6.1.1
   2-oxoglutarate + L-aspartate <=> L-glutamate + oxaloacetate  (peroxisome)
   Genes: Hanpo2_15884 or Hanpo2_96725
   Evidence: PMID 9288922

42. tyrosine transaminase (r_1065), EC 2.6.1.1
   3-(4-hydroxyphenyl)pyruvate + L-glutamate => 2-oxoglutarate + L-tyrosine  (peroxisome)
   Genes: Hanpo2_15884 or Hanpo2_96725

43. L-erythro-4-hydroxyglutamate:2-oxoglutarate aminotransferase (r_0683), EC 2.6.1.1
   2-oxoglutarate + erythro-4-hydroxy-L-glutamic acid => 4-hydroxy-2-oxoglutarate + L-glutamate  (peroxisome)
   Genes: Hanpo2_15884 or Hanpo2_96725

44. purine-nucleoside phosphorylase (r_0943), EC 2.4.2.1, 2.4.2.28, 3.2.2.3
   nicotinamide ribose + phosphate => alpha-D-ribose 1-phosphate(2-) + H+ + nicotinamide  (cytoplasm)
   Genes: Hanpo2_95162 and Hanpo2_15059 and Hanpo2_76560
   Evidence: PMID 17482543

45. O-succinylhomoserine lyase (elimination) (y200008), EC 2.5.1.48
   O-succinyl-L-homoserine => 2-oxobutanoate + ammonium + succinate  (cytoplasm)
   Genes: Hanpo2_94462

Genes: Hanpo2_77236, Hanpo2_16006, Hanpo2_100208, Hanpo2_15646, Hanpo2_17449, Hanpo2_81781, Hanpo2_98096, Hanpo2_15169, Hanpo2_15059, Hanpo2_17032, Hanpo2_15178, Hanpo2_17098, Hanpo2_76258, Hanpo2_15884, Hanpo2_96725, Hanpo2_17263, Hanpo2_47169, Hanpo2_103496, Hanpo2_23954, OLD_rhto_RHTO_01498, Hanpo2_15783, Hanpo2_78012, Hanpo2_16697, Hanpo2_15378, Hanpo2_15255, Hanpo2_22750, Hanpo2_16957, Hanpo2_83598, Hanpo2_9131, OLD_rhto_RHTO_01136, Hanpo2_95162, Hanpo2_76560, Hanpo2_102122, Hanpo2_9342, Hanpo2_94462